Automatic matches of the figure's words to Homo sapiens gene names (unchecked): TXK, EMP1, SLC67A1, SAFB, IMMT, PLP1, PTHLH, PRDX5, PDXP

Caption: Thiamine biosynthesis and uptake pathways in S. cerevisiaeThiamine (vitamin B1) is an essential cofactor for all living organisms and can be taken up from the environment or synthesized de novo. The acid phosphatase Pho3p dephosphorylates thiamine pyrophosphate (TPP) in the extracellular space. Thiamine (T) is absorbed from the extracellular environment by the main thiamine transporter Thi7p (Thi10p) and phosphorylated by Thi80p to its bioactive form thiamine pyrophosphate (TPP). Thi71p and Thi72p can also transport thiamine but play only a minor role. TPP is used as a cofactor by enzymes that have a role in primary metabolism, such as transketolase. Most of these enzymes are located in mitochondria. Tpc1p and Thi74p transport TPP into the mitochondria. The biosynthetic pathways can take different routes to produce different precursors. Thi6p can synthesize the precursor 4-methyl-5-(2-hydroxyethyl) thiazole phosphate (HET-P) via 4-methyl-5-(2-hydroxyethyl) thiazole (HET) or Thi4p by means of NAD+, glycine (Gly), and cysteine (Cys). 4-amino-2-methyl-5-hydroxymethylpyrimidine phosphate (HMP-P) can be synthesized by Thi20p or Thi21p via 4-amino-2-methyl-5-hydroxymethylpyrimidine (HMP) or by the enzymes Thi5p, Thi11p, Thi12p, and Thi13p using histidine (His) and pyridoxal-5-phosphate (PLP). HMP-P is further converted to 4-amino-2-methyl-5-hydroxymethylpyrimidine pyrophosphate (HMP-PP). Thi6p uses HMP-PP and HET-P to produce thiamine monophosphate (TMP), which gets converted to thiamine by dephosphorylation. At lower TPP levels, Thi3p associates with transcriptional activators Thi2p and Pdc2, respectively. In the nucleus, these protein dimers bind to specific promoter regions to activate the expression of genes encoding thiamine biosynthesis enzymes. At higher TPP levels, Thi3p binds TPP and dissociates from Thi2p and Pdc2, leading to transcriptional arrest of these genes
Paper: Thiamine is a vitamin for plant-pathogenic powdery mildew fungi. Björn Sabelleck, et al. iScience. 2025 Aug 15;28(8). PMC12329505, F1
Pathway figure: Thiamine biosynthesis and uptake pathways in S
